Pathway figure: IL-33: A Novel Danger Signal System in Atopic Dermatitis
Paper: IL-33: A Novel Danger Signal System in Atopic Dermatitis. Ferda Cevikbas, et al. J Invest Dermatol. ;132(5):1326-1329. PMC3694595, Figure 1
Text mining of the figure suggests these Homo sapiens genes: IL25, TSLP, IL33

Caption: Trigger factors such as allergens, bacteria, mechanical injury, and exogenous proteases induce the release of IL-33, IL-25, and thymic stromal lymphopoietin (TSLP) from keratinocytes. IL-33, alone or in combination with other cytokines and chemokines, activates mast cells, dendritic cells, and (potentially) lymphocytes of innate lineage in inflamed skin. Activation of mast cells regulates the function of dendritic cells, eosinophils, T cells, and nerves (not shown) via release of cytokines, chemokines, growth factors, proteases, and leukotrienes, for example. Via the IL-33–induced release of IL-25 and IL-18, dendritic cells regulate the function of T helper type 2 (Th2) cells and B cells (early) and (probably later) Th1 cells. Via IL-33 induction, innate lymphoid cells (ILCs) regulate Th2-driven immune responses in various organs. The role of these potentially important cells in Th2 regulation has not been verified in skin. ILCs have been described to be important in the early stage of immune signaling and probably enhance the Th2 immune response pathway in the skin. The arrows illustrate the interaction among the various immune cells and their cell-specific secretion products involved in inflammatory skin diseases, including atopic dermatitis. Thus, IL-33 may be involved in orchestrating early inflammatory responses in the onset and perpetuation of atopic dermatitis. His, histamine; Lkt, leukotriene; OX40 (gp34), a member of the TNF superfamily; TNF-α, tumor necrosis factor-α (Modified from ).
